References for The Phage Mu Holin-like Releasin (Releasin) Family (TC 1.E.66)

Chamblee, J.S., J. Ramsey, Y. Chen, L.T. Maddox, C. Ross, K.H. To, J.L. Cahill, and R. Young. (2022). Endolysin Regulation in Phage Mu Lysis. mBio 13: e0081322.